A KEGG ortholog group

[Functional classification]
- KEGG Orthology (KO) > Not Included in Pathway or Brite > Unclassified: metabolism > Enzymes with EC numbers
- Enzymes > 1. Oxidoreductases > 1.1  Acting on the CH-OH group of donors > 1.1.1  With NAD+ or NADP+ as acceptor > 1.1.1.413  this ortholog

The ortholog described above: A-factor type gamma-butyrolactone 1'-reductase (1S-forming)
KEGG ortholog K22322
Symbol: barS1
EC: 1.1.1.413

[Cross-references]
- COG: COG1028

[References]
- Shikura N et al. barS1, a gene for biosynthesis of a gamma-butyrolactone autoregulator, a microbial signaling molecule eliciting antibiotic production in Streptomyces species. J Bacteriol 184:5151-7 (2002) doi:10.1128/JB.184.18.5151-5157.2002
